Glyoxalase metabolism

Organism: Theileria annulata Ankara
Source: Library of Apicomplexan Metabolic Pathways (LAMP)

The pathway map below for Theileria is same as the glyoxalase metabolism pathway of Plasmodium falciparum and Toxoplasma gondii. In P. falciparum, D-lactate is produced in addition to L-lactate. The stereo-specificity of lactate dehydrogenase suggests the possibility of D-lactate being produced from methylglyoxal. In glycolysis, one of the intermediates is glycerone phosphate (dihydroxyacetone phosphate). The conversion of it to methylglyoxal, a toxic product can take place either spontaneously or by the action of enzyme methylglyoxal synthase in various organisms. In P. falciparum, there are no genes for methylglyoxal synthase identified and no enzymatic activity was experimentally detected. This suggests that this reaction takes place spontaneously. The genes for glyoxalase-I and glyoxalase-II are present in P. falciparum genome and their activities are also experimentally detected with parasite having 2-3 fold higher specific activities. The presence of different kinetic properties between enzymes from parasite material and from that of erythrocytes was also observed [1]. The ortholog for the enzyme glyoxalase I present in P. falciparum and T. gondii is missing in Theileria and Babesia, although ortholog of glyoxalase II is present. It is yet to be experimentally validated whether this pathway of production of D-lactate from methylglyoxal is present in Theileria and Babesia.

Sources and fates of metabolites:
- substrate Glycerone-P, from Glycolysis
- product D-Lactate, used in Host
- substrate Propane-1,2-diol, from Host
- substrate Glutathione, from Redox metabolism
- product Glutathione, used in Redox metabolism

Enzymes:
- Aldo-keto reductase; EC Number: 1.1.1.21; Gene id: TA03910
- Aldo-keto reductase; EC Number: 1.1.1.21; Gene id: TA15960
- Hydroxyacylglutathione hydrolase (Glyoxalase II); EC Number: 3.1.2.6; Gene id: TA21365
- Lactoylglutathione lyase (Glyoxalase I); EC Number: 4.4.1.5; Gene id: Missing in annotation
